Text mining of the figure suggests these Homo sapiens genes: F2, MPC2, MPC1, PDC

Caption: Transcriptome analysis of isopentanol synthesis pathways. (a) Log2 fold change (Log2FC) values of genes involved in the synthesis pathway starting from pyruvate, compared to the control strain QXy1 across the five high-yielding mutant strains. (b) Isopentanol synthesis pathway in S. cerevisiae. This pathway spans two compartments: the mitochondrial and cytoplasmic matrix. Red indicates the upregulated transcription DEGs, and blue indicates the downregulated transcription DEGs
Paper: Coupling genome-wide continuous perturbation with biosensor screening reveals the potential targets in yeast isopentanol synthesis network. Qi Xiao, et al. Synth Syst Biotechnol. 2025 Jun;10(2). PMC11799893, F3
Pathway figure: Transcriptome analysis of isopentanol synthesis pathways
